MNXR186485: reaction in the MetaNetX namespace

Reaction: PltL-Cl-pyrrole-2-carboxylate + FADH2 + 3 H(+) + O2 + chloride = PltL-Cl2-pyrrole-2-carboxylate + FAD + 2 H2O
Mass and charge balanced.
Compounds:
- PltL-Cl-pyrrole-2-carboxylate (MNXM1101021; seedM:cpd36447), C19H28ClN4O9PS*2, charge 0, SMILES [*][NH2+][C@@H](COP(=O)([O-])OCC(C)(C)[C@@H](O)C(=O)NCCC(=O)NCCSC(=O)C1=CC=C(Cl)N1)C([*])=O
- FADH2 (MNXM1105762; chebi:58307), C27H33N9O15P2, charge -2, SMILES CC1=CC2=C(C=C1C)N(C[C@H](O)[C@H](O)[C@H](O)COP(=O)([O-])OP(=O)([O-])OC[C@H]1O[C@@H](N3C=NC4=C3N=CN=C4N)[C@H](O)[C@@H]1O)C1=C(N2)C(=O)NC(=O)N1
- H(+) (MNXM1; mnx:PROTON), H, charge 1, SMILES [H+]
- O2 (MNXM735438; chebi:15379), O2, charge 0, SMILES O=O
- chloride (MNXM735978; chebi:17996), Cl, charge -1, SMILES [Cl-]
- PltL-Cl2-pyrrole-2-carboxylate (MNXM1101054; seedM:cpd36626), C19H27Cl2N4O9PS*2, charge 0, SMILES [*][NH2+][C@@H](COP(=O)([O-])OCC(C)(C)[C@@H](O)C(=O)NCCC(=O)NCCSC(=O)C1=CC(Cl)=C(Cl)N1)C([*])=O
- FAD (MNXM1364149; chebi:57692), C27H33N9O15P2, charge 0, SMILES CC1=CC2=C(C=C1C)N(C[C@H](O)[C@H](O)[C@H](O)COP(=O)(O)OP(=O)(O)OC[C@H]1O[C@@H](N3C=NC4=C3N=CN=C4N)[C@H](O)[C@@H]1O)C1=NC(=O)NC(=O)C1=N2
- H2O (WATER; mnx:WATER), H2O, charge 0, SMILES [H]O[H]

The same reaction in each source database:
- ModelSEED rxn45756: O2 + H+ + Cl- + FADH2 + PltL-Cl-pyrrole-2-carboxylate = 2 H2O + FAD + PltL-Cl2-pyrrole-2-carboxylate
